One subsystem of iSBO_1134, a genome-scale metabolic model of Shigella boydii Sb227: 114 reactions and 67 genes.

1. Aerobactin reductase
   2 Aerobactin + FADH2 → 2 Aerobactin minus Fe3 + FAD + 2 Fe2+ + 2 H+  (cytosol)

2. Aerobactin secretion (to periplasm)
   Aerobactin minus Fe3 [cytosol] + H+ [periplasm] → Aerobactin minus Fe3 [periplasm] + H+ [cytosol]

3. Iron (Fe+2) transport out via proton antiport (periplasm)
   Fe2+ [cytosol] + H+ [periplasm] → Fe2+ [periplasm] + H+ [cytosol]
   Genes: yiiP [SBO_3932]

4. Iron (II) transport via ABC system (periplasm)
   ATP [cytosol] + Fe2+ [periplasm] + H2O [cytosol] → ADP [cytosol] + Fe2+ [cytosol] + H+ [cytosol] + Phosphate [cytosol]
   Genes: feoB [SBO_3398]

5. Iron (II) transport in via proton symport (periplasm)
   Fe2+ [periplasm] + H+ [periplasm] → Fe2+ [cytosol] + H+ [cytosol]
   Genes: SBO_2417

6. Iron (+2) transport in via permease (no H+)
   Fe2+ [periplasm] → Fe2+ [cytosol]
   Genes: ygiE [SBO_2898]

7. Ferroxidase, EC 1.16.3.1
   4 Fe2+ + 4 H+ + O2 → 4 Iron (Fe3+) + 2 H2O  (periplasm)
   Genes: yacK [SBO_0112]

8. Iron (III) transport via ABC system (periplasm to cytoplasm), EC 3.6.3.30
   ATP [cytosol] + Iron (Fe3+) [periplasm] + H2O [cytosol] → ADP [cytosol] + Iron (Fe3+) [cytosol] + H+ [cytosol] + Phosphate [cytosol]

9. Aerobactin reductase
   2 Aerobactin + Reduced FMN → 2 Aerobactin minus Fe3 + 2 Fe2+ + FMN + 2 H+  (cytosol)

10. Aerobactin reductase
   2 Aerobactin + Reduced riboflavin → 2 Aerobactin minus Fe3 + 2 Fe2+ + 2 H+ + Riboflavin  (cytosol)

11. Aerobactin Fe-loading reaction (spontaneous)
   Aerobactin minus Fe3 + Iron (Fe3+) → Aerobactin  (extracellular space)
   Genes: none (spontaneous)

12. Calcium (Ca+2) transport out via proton antiport (periplasm)
   Calcium [cytosol] + H+ [periplasm] → Calcium [periplasm] + H+ [cytosol]
   Genes: chaA [SBO_1850]

13. Calcium / sodium antiporter (1:1)
   Calcium [cytosol] + Sodium [periplasm] ⇌ Calcium [periplasm] + Sodium [cytosol]
   Genes: yrbG [SBO_3186]

14. Chloride transport out via proton antiport (2:1) (periplasm)
   2 Chloride [periplasm] + H+ [cytosol] → 2 Chloride [cytosol] + H+ [periplasm]
   Genes: yadQ [SBO_0144] or SBO_1544

15. Coprogen(Fe(III)) reductase
   2 Coprogen + FADH2 → 2 Coprogen unloaded (no Fe(III)) + FAD + 2 Fe2+ + 2 H+  (cytosol)

16. Coprogen unloaded secretion
   Coprogen unloaded (no Fe(III)) [cytosol] + H+ [periplasm] → Coprogen unloaded (no Fe(III)) [periplasm] + H+ [cytosol]

17. Coprogen unloaded secretion (extracellular)
   Coprogen unloaded (no Fe(III)) [periplasm] + H+ [periplasm] → Coprogen unloaded (no Fe(III)) [extracellular space] + H+ [cytosol]

18. Coprogen Fe-loading reaction (spontaneaous)
   Coprogen unloaded (no Fe(III)) + Iron (Fe3+) → Coprogen  (extracellular space)
   Genes: none (spontaneous)

19. Coprogen(Fe(III)) reductase
   2 Coprogen + Reduced FMN → 2 Coprogen unloaded (no Fe(III)) + 2 Fe2+ + FMN + 2 H+  (cytosol)

20. Coprogen(Fe(III)) reductase
   2 Coprogen + Reduced riboflavin → 2 Coprogen unloaded (no Fe(III)) + 2 Fe2+ + 2 H+ + Riboflavin  (cytosol)

21. Copper (Cu +1) ABC transporter (periplasm), EC 3.6.3.54
   ATP [cytosol] + Cu+ [cytosol] + H2O [cytosol] → ADP [cytosol] + Cu+ [periplasm] + H+ [cytosol] + Phosphate [cytosol]
   Genes: ybaR [SBO_0386]

22. Cuprous Oxidase (Cu+1), EC 1.16.3
   4 Cu+ + 4 H+ + O2 → 4 Copper + 2 H2O  (periplasm)
   Genes: yacK [SBO_0112]

23. Copper transport in via permease (no H+)
   Copper [periplasm] → Copper [cytosol]
   Genes: ygiE [SBO_2898]

24. Copper (Cu+2) ABC transporter (periplasm), EC 3.6.3.4
   ATP [cytosol] + Copper [cytosol] + H2O [cytosol] → ADP [cytosol] + Copper [periplasm] + H+ [cytosol] + Phosphate [cytosol]
   Genes: zntA [SBO_3466]

25. Cyanide sulfurtransferase (periplasmic), EC 2.8.1.1
   Hydrogen cyanide + Thiosulfate → H+ + Sulfite + Thiocyanate  (periplasm)
   Genes: pspE [SBO_1754]

26. FMNH2-dependent monooxygenase (methanesulfonate), EC 1.14.14.34, 1.14.14.5
   Reduced FMN + Methanesulfonate + O2 → Formaldehyde + FMN + H2O + H+ + Sulfite  (cytosol)
   Genes: ssuD

27. FMNH2-dependent monooxygenase (ethanesulfonate)
   Ethanesulfonate + Reduced FMN + O2 → Acetaldehyde + FMN + H2O + H+ + Sulfite  (cytosol)
   Genes: ssuD

28. FMNH2-dependent monooxygenase (butanesulfonate), EC 1.14.14.5
   Butanesulfonate + Reduced FMN + O2 → Butanal + FMN + H2O + H+ + Sulfite  (cytosol)
   Genes: ssuD

29. FMNH2-dependent monooxygenase (sulfoacetate)
   Reduced FMN + O2 + Sulfoacetate → FMN + Glyoxylate + H2O + H+ + Sulfite  (cytosol)
   Genes: ssuD

30. Ferric 2,3-dihydroxybenzoylserine transport via ABC system (periplasm)
   ATP [cytosol] + Ferric 2,3-dihydroxybenzoylserine [periplasm] + H2O [cytosol] → ADP [cytosol] + Ferric 2,3-dihydroxybenzoylserine [cytosol] + H+ [cytosol] + Phosphate [cytosol]
   Genes: fepB [SBO_0453] and fepC [SBO_0449] and fepD [SBO_0451] and fepG [SBO_0450]

31. Release of Fe(III) from ferric 2,3-dihydroxybenzoylserine
   Ferric 2,3-dihydroxybenzoylserine → 2,3-dihydroxybenzoylserine + Iron (Fe3+)  (cytosol)

32. Ferric-dicitrate transport via ABC system (periplasm)
   ATP [cytosol] + Fe(III)hydroxamate [periplasm] + H2O [cytosol] → ADP [cytosol] + Fe(III)hydroxamate [cytosol] + H+ [cytosol] + Phosphate [cytosol]
   Genes: fhuB [SBO_0142] and fhuC [SBO_0140] and fhuD [SBO_0141]

33. Fe(III)hydroxamate reductase
   FADH2 + 2 Fe(III)hydroxamate → FAD + 2 Fe2+ + 2 Fe(III)hydoxamate, unloaded + 2 H+  (cytosol)

34. Fe(III)hydroxamate unloaded secretion
   Fe(III)hydoxamate, unloaded [cytosol] + H+ [periplasm] → Fe(III)hydoxamate, unloaded [periplasm] + H+ [cytosol]

35. Fe(III)hydroxamate unloaded secretion (extracellular)
   Fe(III)hydoxamate, unloaded [periplasm] + H+ [periplasm] → Fe(III)hydoxamate, unloaded [extracellular space] + H+ [cytosol]

36. Fe(III) hydroxamate Fe-loading reaction (spontaneaous)
   Iron (Fe3+) + Fe(III)hydoxamate, unloaded → Fe(III)hydroxamate  (extracellular space)
   Genes: none (spontaneous)

37. Fe(III)hydroxamate reductase
   2 Fe(III)hydroxamate + Reduced FMN → 2 Fe2+ + 2 Fe(III)hydoxamate, unloaded + FMN + 2 H+  (cytosol)

38. Fe(III)hydroxamate reductase
   2 Fe(III)hydroxamate + Reduced riboflavin → 2 Fe2+ + 2 Fe(III)hydoxamate, unloaded + 2 H+ + Riboflavin  (cytosol)

39. FMNH2-dependent monooxygenase, EC 1.14.14.5
   Reduced FMN + Isethionic acid + O2 → FMN + Glycolaldehyde + H2O + H+ + Sulfite  (cytosol)
   Genes: ssuD

40. Ferrichrome transport via ABC system (periplasm), EC 3.6.3.34
   ATP [cytosol] + Ferrichrome [periplasm] + H2O [cytosol] → ADP [cytosol] + Ferrichrome [cytosol] + H+ [cytosol] + Phosphate [cytosol]
   Genes: fhuB [SBO_0142] and fhuC [SBO_0140] and fhuD [SBO_0141]

41. Ferrichrome reductase
   FADH2 + 2 Ferrichrome → FAD + 2 Fe2+ + 2 Ferrichrome minus Fe(III) + 2 H+  (cytosol)

42. Ferrichrome (minus Fe) secretion (to periplasm)
   Ferrichrome minus Fe(III) [cytosol] + H+ [periplasm] → Ferrichrome minus Fe(III) [periplasm] + H+ [cytosol]

43. Ferrichrome (minus Fe) secretion (to extracellular)
   Ferrichrome minus Fe(III) [periplasm] + H+ [periplasm] → Ferrichrome minus Fe(III) [extracellular space] + H+ [cytosol]

44. Ferrichrome Fe(III)-loading reaction (spontaneous)
   Iron (Fe3+) + Ferrichrome minus Fe(III) → Ferrichrome  (extracellular space)
   Genes: none (spontaneous)

45. Ferrichrome reductase
   2 Ferrichrome + Reduced FMN → 2 Fe2+ + 2 Ferrichrome minus Fe(III) + FMN + 2 H+  (cytosol)

46. Ferrichrome reductase
   2 Ferrichrome + Reduced riboflavin → 2 Fe2+ + 2 Ferrichrome minus Fe(III) + 2 H+ + Riboflavin  (cytosol)

47. Fe-enterobactin transport via ABC system (periplasm), EC 3.6.3.34
   ATP [cytosol] + Fe-enterobactin [periplasm] + H2O [cytosol] → ADP [cytosol] + Fe-enterobactin [cytosol] + H+ [cytosol] + Phosphate [cytosol]
   Genes: fepB [SBO_0453] and fepC [SBO_0449] and fepD [SBO_0451] and fepG [SBO_0450]

48. Enterochelin Esterase (Fe containing)
   Fe-enterobactin + 3 H2O → 3 2,3-dihydroxybenzoylserine + Iron (Fe3+) + 3 H+  (cytosol)
   Genes: fes [SBO_0445]

49. Fe-enterobactin reduction (Fe(III)-unloading)
   FADH2 + 2 Fe-enterobactin → 2 Enterochelin + FAD + 2 Fe2+ + 2 H+  (cytosol)

50. Enterochelin Esterase, EC 3.1.1
   Enterochelin + 3 H2O → 3 2,3-dihydroxybenzoylserine + 3 H+  (cytosol)
   Genes: fes [SBO_0445]

51. Enterobactin hydrolase
   Enterochelin + H2O → 2-3-dihydroxybenzoylserine trimer  (cytosol)
   Genes: fes [SBO_0445]

52. Fe-enterobactin reduction (Fe(III)-unloading)
   2 Fe-enterobactin + Reduced FMN → 2 Enterochelin + 2 Fe2+ + FMN + 2 H+  (cytosol)

53. Fe-enterobactin reduction (Fe(III)-unloading)
   2 Fe-enterobactin + Reduced riboflavin → 2 Enterochelin + 2 Fe2+ + 2 H+ + Riboflavin  (cytosol)

54. Enterochelin transport (secretion periplasm)
   Enterochelin [periplasm] + H+ [periplasm] → Enterochelin [extracellular space] + H+ [cytosol]
   Genes: tolC [SBO_2893]

55. Enterobactin Fe(III) binding (spontaneous)
   Enterochelin + Iron (Fe3+) → Fe-enterobactin  (extracellular space)
   Genes: none (spontaneous)

56. Ferroxamine transport via ABC system (periplasm)
   ATP [cytosol] + Generic ferrioxamine-Fe-III [periplasm] + H2O [cytosol] → ADP [cytosol] + Generic ferrioxamine-Fe-III [cytosol] + H+ [cytosol] + Phosphate [cytosol]
   Genes: fhuB [SBO_0142] and fhuC [SBO_0140] and fhuD [SBO_0141]

57. Ferroxamine reductase
   FADH2 + 2 Generic ferrioxamine-Fe-III → FAD + 2 Fe2+ + 2 Ferroxamine minus Fe(3) + 2 H+  (cytosol)
   Genes: fhuF [SBO_4427]

58. Ferroxamine (minus Fe3) secretion (to periplasm)
   Ferroxamine minus Fe(3) [cytosol] + H+ [periplasm] → Ferroxamine minus Fe(3) [periplasm] + H+ [cytosol]

59. Ferroxamine (minus Fe3) secretion (to extracellular)
   Ferroxamine minus Fe(3) [periplasm] + H+ [periplasm] → Ferroxamine minus Fe(3) [extracellular space] + H+ [cytosol]

60. Ferroxamine Fe3-loading reaction (spontaneous)
   Iron (Fe3+) + Ferroxamine minus Fe(3) → Generic ferrioxamine-Fe-III  (extracellular space)
   Genes: none (spontaneous)

61. Ferroxamine reductase
   2 Generic ferrioxamine-Fe-III + Reduced FMN → 2 Fe2+ + 2 Ferroxamine minus Fe(3) + FMN + 2 H+  (cytosol)
   Genes: fhuF [SBO_4427]

62. Ferroxamine reductase
   2 Generic ferrioxamine-Fe-III + Reduced riboflavin → 2 Fe2+ + 2 Ferroxamine minus Fe(3) + 2 H+ + Riboflavin  (cytosol)
   Genes: fhuF [SBO_4427]

63. Hydrogen sulfide oxidation
   Hydrogen sulfide + 2 O2 → 2 H+ + Sulfate  (cytosol)

64. Mercury (Hg+2) ABC transporter (periplasm)
   ATP [cytosol] + H2O [cytosol] + Mercury charged 2 [cytosol] → ADP [cytosol] + H+ [cytosol] + Mercury charged 2 [periplasm] + Phosphate [cytosol]
   Genes: zntA [SBO_3466]

65. Mercury (Hg+2) transport out via proton antiport (periplasm)
   H+ [periplasm] + Mercury charged 2 [cytosol] → H+ [cytosol] + Mercury charged 2 [periplasm]
   Genes: yiiP [SBO_3932]

66. Magnesium (Mg+2) transport in/out via proton antiport (periplasm)
   2 H+ [cytosol] + Magnesium [periplasm] ⇌ 2 H+ [periplasm] + Magnesium [cytosol]

67. Magnesium (+2) transport in via diffusion
   Magnesium [periplasm] → Magnesium [cytosol]
   Genes: corA [SBO_3829]

68. Molybdate transport via ABC system (periplasm), EC 3.6.3.29
   ATP [cytosol] + H2O [cytosol] + Molybdate [periplasm] → ADP [cytosol] + H+ [cytosol] + Molybdate [cytosol] + Phosphate [cytosol]
   Genes: (modA [SBO_0618] and modB [SBO_0619] and modC [SBO_0620]) or (cysA [SBO_2447] and cysU [SBO_2449] and cysW [SBO_2448] and sbp [SBO_3934]) or (cysA [SBO_2447] and cysP [SBO_2450] and cysU [SBO_2449] and cysW [SBO_2448])

69. Magnesium (Mg+2) ABC transporter (ubtake, periplasm), EC 3.6.3.2
   ATP [cytosol] + H2O [cytosol] + Magnesium [periplasm] → ADP [cytosol] + H+ [cytosol] + Magnesium [cytosol] + Phosphate [cytosol]
   Genes: mgtA [SBO_4204]

70. Nitrious oxide transport (diffusion)
   Nitrous oxide [periplasm] ⇌ Nitrous oxide [cytosol]
   Genes: none (spontaneous)

71. Sodium proton antiporter (H:NA is 1.5) (periplasm)
   3 H+ [periplasm] + 2 Sodium [cytosol] → 3 H+ [cytosol] + 2 Sodium [periplasm]
   Genes: nhaB [SBO_1886]

72. Sodium proton antiporter (H:NA is 2) (periplasm)
   2 H+ [periplasm] + Sodium [cytosol] → 2 H+ [cytosol] + Sodium [periplasm]
   Genes: nhaA [SBO_0018]

73. Sodium transport out via proton antiport (cytoplasm to periplasm)
   H+ [periplasm] + Sodium [cytosol] → H+ [cytosol] + Sodium [periplasm]
   Genes: mdfA or chaA [SBO_1850]

74. NO transport (diffusion)
   Nitric oxide [periplasm] ⇌ Nitric oxide [cytosol]
   Genes: none (spontaneous)

75. Ammonia reversible transport (periplasm)
   Ammonium [periplasm] ⇌ Ammonium [cytosol]
   Genes: amtB [SBO_0346] (can also be spontaneous)

76. O2 transport via diffusion (periplasm)
   O2 [periplasm] ⇌ O2 [cytosol]
   Genes: none (spontaneous)

77. Phosphate reversible transport via symport (periplasm)
   H+ [periplasm] + Phosphate [periplasm] ⇌ H+ [cytosol] + Phosphate [cytosol]
   Genes: pitA [SBO_3491]

78. Phosphate transport via ABC system (uptake, periplasm), EC 3.6.3.27
   ATP [cytosol] + H2O [cytosol] + Phosphate [periplasm] → ADP [cytosol] + H+ [cytosol] + 2 Phosphate [cytosol]
   Genes: pstA [SBO_3656] and pstB [SBO_3657] and pstC [SBO_3655] and pstS [SBO_3654]

79. Selenate transport via proton symport (periplasm)
   2 H+ [periplasm] + Selenate [periplasm] → 2 H+ [cytosol] + Selenate [cytosol]
   Genes: cysA [SBO_2447] and cysP [SBO_2450] and cysU [SBO_2449] and cysW [SBO_2448]

80. Sulfate transport via ABC system (periplasm), EC 3.6.3.25
   ATP [cytosol] + H2O [cytosol] + Sulfate [periplasm] → ADP [cytosol] + H+ [cytosol] + Phosphate [cytosol] + Sulfate [cytosol]
   Genes: (cysA [SBO_2447] and cysP [SBO_2450] and cysU [SBO_2449] and cysW [SBO_2448]) or (modA [SBO_0618] and modB [SBO_0619] and modC [SBO_0620]) or (cysA [SBO_2447] and cysU [SBO_2449] and cysW [SBO_2448] and sbp [SBO_3934])

81. Selenite transport via proton symport (periplasm)
   H+ [periplasm] + Selenite [periplasm] → H+ [cytosol] + Selenite [cytosol]
   Genes: cysA [SBO_2447] and cysP [SBO_2450] and cysU [SBO_2449] and cysW [SBO_2448]

82. Selenate glutathione reductase
   4 Reduced glutathione + 2 H+ + Selenite → Selenodiglutathione + Oxidized glutathione + 3 H2O  (cytosol)

83. Selenate glutathione reductase II
   Selenodiglutathione + H+ + NADPH → Glutathiolselenolate + Reduced glutathione + NADP+  (cytosol)

84. Selenate glutathione reductase III
   Glutathiolselenolate + NADPH → Reduced glutathione + NADP+ + Selenide  (cytosol)

85. Arsenate reductase, EC 1.20.4.1
   Arsenate + 2 Reduced glutathione → Arsenite + Oxidized glutathione + H2O  (cytosol)
   Genes: arsC [SBO_3501] and grxB [SBO_2000]

86. SO2 transport via diffusion (periplasm)
   Sulfur dioxide [periplasm] ⇌ Sulfur dioxide [cytosol]
   Genes: none (spontaneous)

87. Sulfate transport in via proton symport (periplasm to cytoplasm)
   H+ [periplasm] + Sulfate [periplasm] → H+ [cytosol] + Sulfate [cytosol]
   Genes: ychM [SBO_1861]

88. Thiosulfate transport via ABC system (periplasm), EC 3.6.3.25
   ATP [cytosol] + H2O [cytosol] + Thiosulfate [periplasm] → ADP [cytosol] + H+ [cytosol] + Phosphate [cytosol] + Thiosulfate [cytosol]
   Genes: (cysA [SBO_2447] and cysP [SBO_2450] and cysU [SBO_2449] and cysW [SBO_2448]) or (cysA [SBO_2447] and cysU [SBO_2449] and cysW [SBO_2448] and sbp [SBO_3934])

89. Tungstate transport via ABC system (periplasm), EC 3.6.3.55
   ATP [cytosol] + H2O [cytosol] + Tungstate [periplasm] → ADP [cytosol] + H+ [cytosol] + Phosphate [cytosol] + Tungstate [cytosol]
   Genes: modA [SBO_0618] and modB [SBO_0619] and modC [SBO_0620]

90. Salmochelin S4 Fe III transport via ABC system periplasm
   ATP [cytosol] + H2O [cytosol] + Salmochelin-S4-Fe-III [periplasm] → ADP [cytosol] + H+ [cytosol] + Phosphate [cytosol] + Salmochelin-S4-Fe-III [cytosol]
   Genes: fepB [SBO_0453] and fepC [SBO_0449] and fepD [SBO_0451] and fepG [SBO_0450]

91. Salmochelin S4 Fe III binding spontaneous
   Iron (Fe3+) + Salmochelin-S4 → Salmochelin-S4-Fe-III  (extracellular space)
   Genes: none (spontaneous)

92. Salmochelin s2 Fe III sequestration
   Iron (Fe3+) + Salmochelin-S2 → Salmochelin-S2-Fe-III  (extracellular space)
   Genes: none (spontaneous)

93. Salmochelin s2 Fe III transport via ABC system periplasm
   ATP [cytosol] + H2O [cytosol] + Salmochelin-S2-Fe-III [periplasm] → ADP [cytosol] + H+ [cytosol] + Phosphate [cytosol] + Salmochelin-S2-Fe-III [cytosol]
   Genes: fepB [SBO_0453] and fepC [SBO_0449] and fepD [SBO_0451] and fepG [SBO_0450]

94. Cadmium (Cd+2) ABC transporter (periplasm), EC 3.6.3.46, 3.6.3.3
   ATP [cytosol] + Cadmium [cytosol] + H2O [cytosol] → ADP [cytosol] + Cadmium [periplasm] + H+ [cytosol] + Phosphate [cytosol]
   Genes: zntA [SBO_3466]

95. Cadmium (+2) transport in via permease (no H+)
   Cadmium [periplasm] → Cadmium [cytosol]
   Genes: ygiE [SBO_2898]

96. Cadmium (Cd+2) transport out via proton antiport (periplasm)
   Cadmium [cytosol] + H+ [periplasm] → Cadmium [periplasm] + H+ [cytosol]
   Genes: yiiP [SBO_3932] or ybgR [SBO_0607]

97. Cobalt (Co+2) ABC transporter (periplasm)
   ATP [cytosol] + Co2+ [cytosol] + H2O [cytosol] → ADP [cytosol] + Co2+ [periplasm] + H+ [cytosol] + Phosphate [cytosol]
   Genes: zntA [SBO_3466]

98. Cobalt transport in via permease (no H+)
   Co2+ [periplasm] → Co2+ [cytosol]
   Genes: ygiE [SBO_2898] or corA [SBO_3829]

99. Cobalt (Co+2) transport out via proton antiport (periplasm)
   Co2+ [cytosol] + H+ [periplasm] → Co2+ [periplasm] + H+ [cytosol]
   Genes: ybgR [SBO_0607] or yiiP [SBO_3932]

100. Potassium transport in via proton symport (periplasm)
   H+ [periplasm] + Potassium [periplasm] → H+ [cytosol] + Potassium [cytosol]
   Genes: (sapD [SBO_1771] and trkA [SBO_3283] and trkH [SBO_3861]) or kch [SBO_1817] or kup [SBO_3761]

101. Potassium transport out via proton antiport (periplasm)
   H+ [periplasm] + Potassium [cytosol] → H+ [cytosol] + Potassium [periplasm]
   Genes: chaA [SBO_1850] or mdfA or kefB [SBO_3330] or kefC [SBO_0036]

102. Manganese (Mn+2) transport out via proton antiport (periplasm)
   H+ [periplasm] + Manganese [cytosol] → H+ [cytosol] + Manganese [periplasm]
   Genes: yiiP [SBO_3932] or ybgR [SBO_0607]

103. Manganese transport in via permease (no H+)
   Manganese [periplasm] → Manganese [cytosol]
   Genes: ygiE [SBO_2898]

104. Manganese Mn2 transport via ABC system periplasm, EC 3.6.3.35
   ATP [cytosol] + H2O [cytosol] + Manganese [periplasm] → ADP [cytosol] + H+ [cytosol] + Manganese [cytosol] + Phosphate [cytosol]
   Genes: sitA [SBO_1691] and sitB [SBO_1692] and sitC [SBO_1693] and sitD [SBO_1694]

105. Nickle (Ni+2) ABC transporter (periplasm), EC 3.6.3.24
   ATP [cytosol] + H2O [cytosol] + Nickel [cytosol] → ADP [cytosol] + H+ [cytosol] + Nickel [periplasm] + Phosphate [cytosol]
   Genes: zntA [SBO_3466]

106. Nickel (+2) transport in via permease (no H+)
   Nickel [periplasm] → Nickel [cytosol]
   Genes: corA [SBO_3829]

107. Nickle (Ni+2) transport out via proton antiport (periplasm)
   H+ [periplasm] + Nickel [cytosol] → H+ [cytosol] + Nickel [periplasm]
   Genes: yiiP [SBO_3932] or ybgR [SBO_0607]

108. Nickel transport via ABC system (uptake, periplasm), EC 3.6.3.24
   ATP [cytosol] + H2O [cytosol] + Nickel [periplasm] → ADP [cytosol] + H+ [cytosol] + Nickel [cytosol] + Phosphate [cytosol]
   Genes: (nikA [SBO_3473] and nikB [SBO_3474] and nikC [SBO_3475] and nikD [SBO_3476] and nikE [SBO_3477]) or mgtA [SBO_4204]

109. Nitrite transport in via proton symport, reversible (periplasm)
   H+ [periplasm] + Nitrite [periplasm] ⇌ H+ [cytosol] + Nitrite [cytosol]
   Genes: nirC [SBO_3349] or narK [SBO_1843]

110. Nitrate transport in via nitrite antiport (periplasm)
   Nitrite [cytosol] + Nitrate [periplasm] → Nitrite [periplasm] + Nitrate [cytosol]
   Genes: narK [SBO_1843]

111. Zinc (Zn+2) transport via ABC system (periplasm), EC 3.6.3.5
   ATP [cytosol] + H2O [cytosol] + Zinc [periplasm] → ADP [cytosol] + H+ [cytosol] + Phosphate [cytosol] + Zinc [cytosol]
   Genes: yebL [SBO_1174] and yebI [SBO_1176] and yebM [SBO_1175]

112. Zinc (Zn+2) ABC transporter, efflux (periplasm), EC 3.6.3.5
   ATP [cytosol] + H2O [cytosol] + Zinc [cytosol] → ADP [cytosol] + H+ [cytosol] + Phosphate [cytosol] + Zinc [periplasm]
   Genes: zntA [SBO_3466]

113. Zinc transport in via permease (no H+)
   Zinc [periplasm] → Zinc [cytosol]
   Genes: ygiE [SBO_2898]

114. Zinc (Zn+2) transport out via proton antiport (periplasm)
   H+ [periplasm] + Zinc [cytosol] → H+ [cytosol] + Zinc [periplasm]
   Genes: yiiP [SBO_3932] or ybgR [SBO_0607]

Genes: chaA, yrbG, zntA, yiiP, ybgR, ygiE, arsC, grxB, yadQ, SBO_1544, corA, yacK, ybaR, pspE, fes, ssuD, feoB, SBO_2417, fepB, fepC, fepD, fepG, fhuB, fhuC, fhuD, tolC, fhuF, sapD, trkA, trkH, kch, kup, mdfA, kefB, kefC, modA, modB, modC, cysA, cysU, cysW, sbp, cysP, mgtA, nhaB, nhaA, amtB, nikA, nikB, nikC, nikD, nikE, nirC, narK, pitA, pstA, pstB, pstC, pstS, ychM, yebL, yebI, yebM, sitA, sitB, sitC, sitD

Subsystem: Inorganic Ion Transport and Metabolism